One subsystem of iLF82_1304, a genome-scale metabolic model of Escherichia coli LF82: 8 reactions and 10 genes.

1. Isocitrate lyase, EC 4.1.3.1
   Isocitrate -> Glyoxylate + Succinate  (cytosol)
   Genes: aceA
   Rhea 13248, 13245; KEGG R00479; MetaNetX MNXR100789

2. Malate synthase, EC 2.3.3.9
   Acetyl-CoA + Glyoxylate + H2O -> CoA + H+ + L-Malate  (cytosol)
   Genes: aceB or glcB
   Rhea 18181, 18182; KEGG R00472; MetaNetX MNXR101347

3. Malic enzyme (NAD), EC 1.1.1.38, 1.1.1.39
   L-Malate + NAD+ -> CO2 + NADH + Pyruvate  (cytosol)
   Genes: maeA
   Rhea 12655, 12654; KEGG R00214; MetaNetX MNXR101446

4. Malic enzyme (NADP), EC 1.1.1.40
   L-Malate + NADP+ -> CO2 + NADPH + Pyruvate  (cytosol)
   Genes: maeB
   Rhea 18255, 18256; KEGG R00216; MetaNetX MNXR101443

5. Inorganic diphosphatase, EC 3.6.1.1
   H2O + Diphosphate -> H+ + 2 Phosphate  (cytosol)
   Genes: surE or ppa or ppx
   Rhea 24577, 24576; KEGG R00004; MetaNetX MNXR100808

6. Inorganic triphosphatase, EC 3.6.1.25
   H2O + Inorganic triphosphate -> H+ + Phosphate + Diphosphate  (cytosol)
   Genes: ppx or surE
   Rhea 14158, 14160; KEGG R00138; MetaNetX MNXR103069

7. Phosphoenolpyruvate carboxylase, EC 4.1.1.31
   CO2 + H2O + Phosphoenolpyruvate -> H+ + Oxaloacetate + Phosphate  (cytosol)
   Genes: ppc
   Rhea 23073, 23072; KEGG R00345; MetaNetX MNXR103096

8. Phosphoenolpyruvate carboxykinase, EC 4.1.1.49
   ATP + Oxaloacetate -> ADP + CO2 + Phosphoenolpyruvate  (cytosol)
   Genes: pck
   Rhea 18620, 18618; KEGG R00341; MetaNetX MNXR103099

Genes: aceA, aceB, glcB, maeA, maeB, surE, ppa, ppx, ppc, pck

Subsystem: Anaplerotic Reactions